Relations of Homo sapiens CLEC5A in Comparative Toxicogenomics Database, through Pathway Commons
Pathway Commons computed the links between genes from records about chemicals. Many just mean that two genes share a chemical or a treatment in the cited papers.

CLEC5A has its expression controlled by CLEC4E [PMID 26296894].
CLEC5A is affected by 1-chloro-2,4-dinitrobenzene [PMID 33774146]; 4,4'-sulfonyldiphenol [PMID 31601247]; CGP 52608 [PMID 28238834]; aflatoxin B1 [PMID 27153756]; all-trans-retinoic acid [PMID 33167477]; arsenite(3-) [PMID 23974009]; benzene [PMID 19162166, 21147609, 30300410]; benzo[a]pyrene [PMID 27901495]; bis(2-ethylhexyl) phthalate [PMID 31163220]; bisphenol A [PMID 29275510]; cholesterol [PMID 26296894]; cisplatin [PMID 27594783]; nickel dichloride [PMID 33774146]; testosterone [PMID 33359661].
CLEC5A is in a complex with RORA.